Regulator: ezogabine
Type: chemical
Organism: Homo sapiens
Identifier: CHEBI:68584

Targets:
ezogabine (chemical) up-regulates KCNQ2 by chemical activation. Other
ezogabine (chemical) up-regulates KCNQ3 by chemical activation. Other